Adenosylcobalamin biosynthesis in Mycobacterium bovis (strain BCG / Tokyo 172 / ATCC 35737 / TMC 1019)

Class: Cofactor biosynthesis

Member: Cobyric acid synthase, gene cobQ (JTY_0262), UniProt C1AJT1
  Function: Catalyzes amidations at positions B, D, E, and G on adenosylcobyrinic A,C-diamide. NH(2) groups are provided by glutamine, and one molecule of ATP is hydrogenolyzed for each amidation.
  Evidence for the pathway: by sequence model

Sub-pathway: adenosylcobalamin from cob(II)yrinate a,c-diamide
Step 7 of 7: Adenosylcobinamide-GDP ribazoletransferase, gene cobS (JTY_2218), UniProt C1AQC3, EC 2.7.8.26
  alpha-ribazole + adenosylcob(III)inamide-GDP = adenosylcob(III)alamin + GMP + H(+) [RHEA:16049]
  alpha-ribazole 5'-phosphate + adenosylcob(III)inamide-GDP = adenosylcob(III)alamin 5'-phosphate + GMP + H(+) [RHEA:23560]
  Cofactors: Mg(2+)
  Location: Cell membrane; Multi-pass membrane protein
  Function: Joins adenosylcobinamide-GDP and alpha-ribazole to generate adenosylcobalamin (Ado-cobalamin). Also synthesizes adenosylcobalamin 5'-phosphate from adenosylcobinamide-GDP and alpha-ribazole 5'-phosphate.
  Evidence for the pathway: by sequence model
